membrane glycosyltransferase
KEGG ortholog K03669
Symbol: mdoH
EC: 2.4.1.-

Functional classification:
* KEGG Orthology (KO) > Brite Hierarchies > Protein families: metabolism > Glycosyltransferases
* Glycosyltransferases > Polysaccharide > Bacterial polysaccharide (excluding LPS)

Genes in model organisms:
* Escherichia coli K-12 MG1655: opgH
* Pseudomonas aeruginosa PAO1: mdoH

Cross-references:
* COG: COG2943
* TC: 4.D.3.1.1
* CAZy: GT2

References:
* Debarbieux L et al. Topological analysis of the membrane-bound glucosyltransferase, MdoH, required for osmoregulated periplasmic glucan synthesis in Escherichia coli. J Bacteriol 179:6692-8 (1997) PMID:9352918
